Adenosylcobalamin biosynthesis in Methanoregula boonei (strain DSM 21154 / JCM 14090 / 6A8)

Class: Cofactor biosynthesis

Member: Probable cobyric acid synthase, gene cobQ (Mboo_1901), UniProt A7I9K5
  Function: Catalyzes amidations at positions B, D, E, and G on adenosylcobyrinic A,C-diamide. NH(2) groups are provided by glutamine, and one molecule of ATP is hydrogenolyzed for each amidation.
  Evidence for the pathway: by sequence model

Sub-pathway: cob(II)yrinate a,c-diamide from sirohydrochlorin (anaerobic route)
Step 6 of 10: Cobalt-precorrin-5B C(1)-methyltransferase, gene cbiD (Mboo_1224), UniProt A7I7N1, EC 2.1.1.195
  Co-precorrin-5B + S-adenosyl-L-methionine = Co-precorrin-6A + S-adenosyl-L-homocysteine [RHEA:26285]
  Evidence for the pathway: by sequence model
